A glycan

Properties
  Mass: 933.9 (Ser/Thr)
  Composition: (Gal)2 (GalNAc)1 (GlcNAc)2 (Ser/Thr)1

The glycan described above: (Gal)2 (GalNAc)1 (GlcNAc)2 (Ser/Thr)1
KEGG glycan G06398

Cross-references
  CCSD
  GlyTouCan: G58590MR
  JCGGDB: JCGG-STR029296
